Curated chemical-gene interactions, Comparative Toxicogenomics Database (part 27 of 50)
Organism: Mus musculus

- monotropein inhibits the reaction [the compound results in increased expression of NOS2 protein] (PMID 23261679)
- morin inhibits the reaction [[the compound co-treated with Thioglycolates] results in increased expression of NOS2 mRNA] (PMID 22698256)
- morroniside inhibits the reaction [the compound results in increased expression of NOS2 mRNA] (PMID 34029560)
- morroniside inhibits the reaction [the compound results in increased expression of NOS2 protein] (PMID 34029560)
- N1-benzyl-4-methylbenzene-1,2-diamine inhibits the reaction [the compound results in increased expression of NOS2 mRNA] (PMID 15863904)
- N1-benzyl-4-methylbenzene-1,2-diamine inhibits the reaction [the compound results in increased expression of NOS2 protein] (PMID 15863904)
- N-(4-O-glycerol-3-methoxybenzyl)nonivamide inhibits the reaction [the compound results in increased expression of NOS2 protein] (PMID 17855475)
- narciclasine inhibits the reaction [the compound results in increased expression of NOS2 mRNA] (PMID 30738987)
- naringenin inhibits the reaction [the compound results in increased expression of NOS2 mRNA] (PMID 10188978, 18274639)
- naringenin inhibits the reaction [the compound results in increased expression of NOS2 protein] (PMID 12512693, 18274639)
- naringenin inhibits the reaction [[the compound results in increased expression of NOS2 protein] which results in increased chemical synthesis of Nitric Oxide] (PMID 10188978)
- naringin inhibits the reaction [the compound results in increased expression of NOS2 mRNA] (PMID 16137700)
- NCX 6560 inhibits the reaction [the compound promotes the reaction [NOS2 protein binds to NOS2 protein]] (PMID 17632098)
- nickel sulfate promotes the reaction [the compound results in increased expression of NOS2 mRNA] (PMID 23415871)
- nickel sulfate promotes the reaction [the compound results in increased expression of NOS2 protein] (PMID 23415871)
- nimesulide inhibits the reaction [[Galactosamine co-treated with the compound] results in increased expression of NOS2 mRNA] (PMID 22107987)
- nimesulide inhibits the reaction [[Galactosamine co-treated with the compound] results in increased expression of NOS2 protein] (PMID 22107987)
- nitazoxanide inhibits the reaction [the compound results in increased expression of NOS2 mRNA] (PMID 38663798)
- Nitroprusside inhibits the reaction [[the compound results in increased expression of NOS2 protein] which results in increased chemical synthesis of Nitric Oxide] (PMID 17067557)
- nonylphenol inhibits the reaction [the compound results in increased expression of NOS2 protein] (PMID 28168795)
- Norepinephrine inhibits the reaction [the compound results in increased expression of NOS2 protein] (PMID 19439816)
- Norepinephrine inhibits the reaction [[the compound results in increased expression of NOS2 protein] which results in increased abundance of Nitrites] (PMID 19439816)
- NOTCH1 protein affects the reaction [the compound results in increased expression of NOS2 mRNA] (PMID 18449946)
- NOTCH1 protein affects the reaction [the compound results in increased expression of NOS2 protein] (PMID 18449946)
- notoginsenoside R1 inhibits the reaction [the compound results in increased expression of NOS2 mRNA] (PMID 25472953)
- notoginsenoside R1 inhibits the reaction [the compound results in increased expression of NOS2 protein] (PMID 23170834)
- N-(oxo-5,6-dihydrophenanthridin-2-yl)-N,N-dimethylacetamide hydrochloride inhibits the reaction [the compound results in increased expression of NOS2 protein] (PMID 24476502)
- NR1H4 gene mutant form promotes the reaction [the compound results in increased expression of NOS2 mRNA] (PMID 22135065)
- ochratoxin A inhibits the reaction [the compound results in increased expression of NOS2 protein] (PMID 18647641)
- Oligopeptides inhibits the reaction [the compound results in increased expression of NOS2 mRNA] (PMID 22154906)
- OMDM-1 cpd inhibits the reaction [the compound results in increased expression of NOS2 protein] (PMID 15748152)
- orazipone analog inhibits the reaction [the compound results in increased expression of NOS2 mRNA] (PMID 18039960)
- orazipone analog inhibits the reaction [the compound results in increased expression of NOS2 protein] (PMID 18039960)
- orazipone inhibits the reaction [the compound results in increased expression of NOS2 mRNA] (PMID 18039960)
- orazipone inhibits the reaction [the compound results in increased expression of NOS2 protein] (PMID 18039960)
- [Organic Chemicals co-treated with the compound] results in increased expression of NOS2 mRNA (PMID 32339640)
- Organoselenium Compounds results in decreased susceptibility to [the compound results in increased expression of NOS2 mRNA] (PMID 20883674)
- Organoselenium Compounds results in decreased susceptibility to [the compound results in increased expression of NOS2 protein] (PMID 20883674)
- [Ozone co-treated with the compound] results in increased expression of NOS2 mRNA (PMID 38749002)
- Palmitates promotes the reaction [the compound results in increased expression of NOS2 mRNA] (PMID 29864471)
- panaxytriol inhibits the reaction [[the compound results in increased expression of NOS2 protein] which results in increased abundance of Nitric Oxide] (PMID 33602508)
- Particulate Matter promotes the reaction [Palmitates promotes the reaction [the compound results in increased expression of NOS2 mRNA]] (PMID 29864471)
- patchouli alcohol inhibits the reaction [the compound results in increased expression of NOS2 mRNA] (PMID 23348408)
- patchouli alcohol inhibits the reaction [the compound results in increased expression of NOS2 protein] (PMID 23348408)
- PCB 180 inhibits the reaction [the compound results in increased expression of NOS2 protein] (PMID 26141388)
- p-coumaric acid inhibits the reaction [the compound results in increased activity of NOS2 protein] (PMID 22366099)
- p-coumaric acid inhibits the reaction [the compound results in increased expression of NOS2 mRNA] (PMID 22366099)
- p-coumaric acid inhibits the reaction [the compound results in increased expression of NOS2 protein] (PMID 22366099)
- pelargonidin inhibits the reaction [the compound results in increased expression of NOS2 mRNA] (PMID 18274639)
- pelargonidin inhibits the reaction [the compound results in increased expression of NOS2 protein] (PMID 18274639)
- PF 3845 inhibits the reaction [the compound results in increased expression of NOS2 mRNA] (PMID 31121907)
- PF 3845 inhibits the reaction [the compound results in increased expression of NOS2 protein] (PMID 31121907)
- phenethyl isothiocyanate inhibits the reaction [the compound results in increased activity of NOS2 protein] (PMID 12628514)
- phlorofucofuroeckol A inhibits the reaction [the compound results in increased expression of NOS2 mRNA] (PMID 21963823)
- pimagedine inhibits the reaction [the compound results in increased activity of NOS2 protein] (PMID 21397503)
- pirinixic acid inhibits the reaction [the compound results in increased expression of NOS2 mRNA] (PMID 17891158, 21300114)
- pirinixic acid inhibits the reaction [the compound results in increased expression of NOS2 protein] (PMID 17891158)
- pitavastatin inhibits the reaction [the compound results in increased expression of NOS2 mRNA] (PMID 18323514)
- Plant Extracts inhibits the reaction [the compound results in increased expression of NOS2] (PMID 16393471)
- Plant Extracts inhibits the reaction [the compound results in increased expression of NOS2 mRNA] (PMID 12590506, 19332304, 20848677)
- Plant Extracts inhibits the reaction [the compound results in increased expression of NOS2 protein] (PMID 19332304, 21375325, 21465277)
- Plant Extracts inhibits the reaction [[the compound results in increased expression of NOS2 protein] which results in increased chemical synthesis of Nitric Oxide] (PMID 20708382, 20848677, 22224493)
- Plant Oils inhibits the reaction [the compound results in increased expression of NOS2 mRNA] (PMID 28906110)
- platycodin D inhibits the reaction [the compound results in increased expression of NOS2 mRNA] (PMID 15748625)
- platycodin D inhibits the reaction [the compound results in increased expression of NOS2 protein] (PMID 15748625)
- Polymyxin B inhibits the reaction [the compound results in increased expression of NOS2 protein] (PMID 23500011)
- Polysaccharides inhibits the reaction [the compound results in increased expression of NOS2 mRNA] (PMID 21322561)
- Polysaccharides inhibits the reaction [the compound results in increased localization of NOS2 protein] (PMID 21322561)
- PPARG protein affects the reaction [Apigenin inhibits the reaction [the compound results in increased expression of NOS2 mRNA]] (PMID 11343698)
- PPARG protein affects the reaction [chrysin inhibits the reaction [the compound results in increased expression of NOS2 mRNA]] (PMID 11343698)
- PPARG protein affects the reaction [kaempferol inhibits the reaction [the compound results in increased expression of NOS2 mRNA]] (PMID 11343698)
- PPARG protein promotes the reaction [Carbon Monoxide inhibits the reaction [the compound results in increased expression of NOS2 mRNA]] (PMID 22046279)
- praeruptorin A inhibits the reaction [the compound results in increased expression of NOS2 mRNA] (PMID 20842678)
- praeruptorin A inhibits the reaction [[the compound results in increased expression of NOS2 protein] which results in increased chemical synthesis of Nitric Oxide] (PMID 20842678)
- praeruptorin C inhibits the reaction [the compound results in increased expression of NOS2 mRNA] (PMID 22083490)
- praeruptorin C inhibits the reaction [the compound results in increased expression of NOS2 protein] (PMID 22083490)
- praeruptorin E inhibits the reaction [the compound results in increased expression of NOS2 mRNA] (PMID 22083490)
- praeruptorin E inhibits the reaction [the compound results in increased expression of NOS2 protein] (PMID 22083490)
- Pravastatin inhibits the reaction [the compound results in increased expression of NOS2 mRNA] (PMID 18323514)
- Prazosin inhibits the reaction [Carvedilol inhibits the reaction [the compound results in increased expression of NOS2 protein]] (PMID 19439816)
- Prazosin inhibits the reaction [Carvedilol inhibits the reaction [[the compound results in increased expression of NOS2 protein] which results in increased abundance of Nitrites]] (PMID 19439816)
- Prazosin inhibits the reaction [Dopamine inhibits the reaction [the compound results in increased expression of NOS2 protein]] (PMID 19439816)
- Prazosin inhibits the reaction [Dopamine inhibits the reaction [[the compound results in increased expression of NOS2 protein] which results in increased abundance of Nitrites]] (PMID 19439816)
- Prazosin inhibits the reaction [Epinephrine inhibits the reaction [the compound results in increased expression of NOS2 protein]] (PMID 19439816)
- Prazosin inhibits the reaction [Epinephrine inhibits the reaction [[the compound results in increased expression of NOS2 protein] which results in increased abundance of Nitrites]] (PMID 19439816)
- Prazosin inhibits the reaction [Norepinephrine inhibits the reaction [the compound results in increased expression of NOS2 protein]] (PMID 19439816)
- Prazosin inhibits the reaction [Norepinephrine inhibits the reaction [[the compound results in increased expression of NOS2 protein] which results in increased abundance of Nitrites]] (PMID 19439816)
- prim-O-glucosylcimifugin inhibits the reaction [the compound results in increased expression of NOS2 mRNA] (PMID 28839360)
- prim-O-glucosylcimifugin inhibits the reaction [the compound results in increased expression of NOS2 protein] (PMID 28839360)
- Progesterone inhibits the reaction [the compound results in increased expression of NOS2 mRNA] (PMID 21977998)
- Progesterone inhibits the reaction [the compound results in increased expression of NOS2 protein] (PMID 11063824)
- prolinedithiocarbamate inhibits the reaction [the compound results in increased expression of NOS2 mRNA] (PMID 22974838)
- Propanil inhibits the reaction [the compound results in increased expression of NOS2 protein] (PMID 17355946)
- prosapogenin D methyl ester inhibits the reaction [the compound results in increased expression of NOS2 mRNA] (PMID 18981583)
- prosapogenin D methyl ester inhibits the reaction [the compound results in increased expression of NOS2 protein] (PMID 18981583)
- prostaglandin A1 inhibits the reaction [the compound results in increased expression of NOS2 mRNA] (PMID 12031542)
- Proteasome Inhibitors inhibits the reaction [the compound results in increased expression of NOS2 mRNA] (PMID 23542513)
- protocatechuic acid inhibits the reaction [the compound results in increased expression of NOS2 protein] (PMID 31306686)
- protoporphyrin IX inhibits the reaction [Plant Extracts inhibits the reaction [the compound results in increased expression of NOS2 protein]] (PMID 21827494)
- protosappanin A inhibits the reaction [the compound results in increased expression of NOS2 mRNA] (PMID 23000519)
- protosappanin A inhibits the reaction [[the compound results in increased expression of NOS2 protein] which results in increased abundance of Nitric Oxide] (PMID 23000519)
- pterostilbene inhibits the reaction [[the compound co-treated with Thioglycolates] results in increased expression of NOS2 mRNA] (PMID 22698256)
- pterostilbene inhibits the reaction [the compound results in increased expression of NOS2] (PMID 22842666)
- pterostilbene inhibits the reaction [the compound results in increased expression of NOS2 protein] (PMID 23731018)
- Putrescine metabolite inhibits the reaction [the compound results in increased activity of NOS2 protein] (PMID 22366099)
- Putrescine metabolite inhibits the reaction [the compound results in increased expression of NOS2 mRNA] (PMID 22366099)
- Putrescine metabolite inhibits the reaction [the compound results in increased expression of NOS2 protein] (PMID 22366099)
- Pyrazines inhibits the reaction [the compound results in increased expression of NOS2 mRNA] (PMID 22342441)
- Pyrazines inhibits the reaction [[the compound results in increased expression of NOS2 mRNA] which results in increased chemical synthesis of Nitric Oxide] (PMID 22342441)
- pyrazolanthrone inhibits the reaction [the compound results in increased expression of NOS2 mRNA] (PMID 20712904, 22227475, 23268108)
- pyrazolanthrone inhibits the reaction [the compound results in increased expression of NOS2 protein] (PMID 17570326, 19497418, 22227475)
- pyrazolanthrone inhibits the reaction [[the compound results in increased expression of NOS2 protein] which results in increased abundance of Nitric Oxide] (PMID 22227475)
- pyrazolanthrone inhibits the reaction [[the compound results in increased expression of NOS2 protein] which results in increased chemical synthesis of Nitric Oxide] (PMID 18507870)
- pyrazolanthrone inhibits the reaction [zinc protoporphyrin inhibits the reaction [the compound results in increased expression of NOS2 protein]] (PMID 19376148)
- pyrrolidine dithiocarbamic acid inhibits the reaction [the compound results in increased expression of NOS2 mRNA] (PMID 18039960, 22227475, 23542513)
- pyrrolidine dithiocarbamic acid inhibits the reaction [the compound results in increased expression of NOS2 protein] (PMID 22227475)
- quercetin 3-O-beta-(2''-galloyl)-rhamnopyranoside inhibits the reaction [the compound results in increased expression of NOS2 mRNA] (PMID 15896337, 18716446)
- quercetin 3-O-beta-(2''-galloyl)-rhamnopyranoside inhibits the reaction [the compound results in increased expression of NOS2 protein] (PMID 15896337, 18716446)
- Quercetin analog inhibits the reaction [the compound promotes the reaction [NOS2 protein results in increased chemical synthesis of Nitric Oxide]] (PMID 20417174)
- Quercetin analog inhibits the reaction [the compound results in increased expression of NOS2 mRNA] (PMID 20417174)
- Quercetin analog inhibits the reaction [the compound results in increased expression of NOS2 protein] (PMID 20417174)
- [Quercetin co-treated with the compound] affects the expression of NOS2 mRNA (PMID 20579867)
- [Quercetin co-treated with the compound] results in decreased expression of NOS2 mRNA (PMID 38823456)
- Quercetin inhibits the reaction [[the compound co-treated with Thioglycolates] results in increased expression of NOS2 mRNA] (PMID 22698256)
- Quercetin inhibits the reaction [the compound promotes the reaction [NOS2 protein results in increased chemical synthesis of Nitric Oxide]] (PMID 20417174)
- Quercetin inhibits the reaction [the compound results in increased activity of NOS2 protein] (PMID 12628514)
- Quercetin inhibits the reaction [the compound results in increased expression of NOS2 mRNA] (PMID 11518563, 12619901, 16171798)
- Quercetin inhibits the reaction [[the compound results in increased expression of NOS2 mRNA] which results in increased chemical synthesis of Nitric Oxide] (PMID 10086329)
- Quercetin inhibits the reaction [the compound results in increased expression of NOS2 protein] (PMID 11500931, 11518563, 12512693)
- Quercetin inhibits the reaction [[the compound results in increased expression of NOS2 protein] which results in increased chemical synthesis of Nitric Oxide] (PMID 11500931, 11518563)
- quercetin pentaacetate inhibits the reaction [the compound results in increased expression of NOS2 protein] (PMID 11500931)
- quercetin pentaacetate inhibits the reaction [[the compound results in increased expression of NOS2 protein] which results in increased chemical synthesis of Nitric Oxide] (PMID 11500931)
- resiniferatoxin inhibits the reaction [[the compound results in increased abundance of Nitric Oxide] which results in increased expression of NOS2 protein] (PMID 14530214)
- resiniferatoxin inhibits the reaction [the compound results in increased expression of NOS2 mRNA] (PMID 14530214)
- resiniferatoxin inhibits the reaction [the compound results in increased expression of NOS2 protein] (PMID 14530214)
- Resveratrol analog inhibits the reaction [the compound results in increased expression of NOS2 protein] (PMID 23791078, 27159630)
- Resveratrol inhibits the reaction [[the compound co-treated with Thioglycolates] results in increased expression of NOS2 mRNA] (PMID 22698256)
- Resveratrol inhibits the reaction [the compound promotes the reaction [NOS2 protein results in increased chemical synthesis of Nitric Oxide]] (PMID 20527891)
- Resveratrol inhibits the reaction [the compound results in decreased expression of NOS2 protein] (PMID 16116226)
- Resveratrol inhibits the reaction [the compound results in increased activity of NOS2 protein] (PMID 12628514)
- Resveratrol inhibits the reaction [the compound results in increased expression of NOS2 mRNA] (PMID 10188978, 16183991, 22363816)
- Resveratrol inhibits the reaction [[the compound results in increased expression of NOS2 mRNA] which results in increased abundance of Nitric Oxide] (PMID 20712904)
- Resveratrol inhibits the reaction [[the compound results in increased expression of NOS2 mRNA] which results in increased chemical synthesis of Nitric Oxide] (PMID 10086329)
- Resveratrol inhibits the reaction [the compound results in increased expression of NOS2 protein] (PMID 15589480, 22118570, 22363816)
- Resveratrol inhibits the reaction [[the compound results in increased expression of NOS2 protein] which results in increased chemical synthesis of Nitric Oxide] (PMID 10188978, 12175900, 21284090)
- Resveratrol metabolite inhibits the reaction [the compound promotes the reaction [NOS2 protein results in increased chemical synthesis of Nitric Oxide]] (PMID 20527891)
- Resveratrol metabolite inhibits the reaction [the compound results in increased expression of NOS2 protein] (PMID 20527891)
- rhoifolin inhibits the reaction [the compound results in increased expression of NOS2 mRNA] (PMID 32617861)
- [Rimonabant co-treated with SR 144528] inhibits the reaction [OMDM-1 cpd inhibits the reaction [the compound results in increased expression of NOS2 protein]] (PMID 15748152)
- Rimonabant promotes the reaction [PF 3845 inhibits the reaction [the compound results in increased expression of NOS2 protein]] (PMID 31121907)
- Rosiglitazone inhibits the reaction [the compound results in increased expression of NOS2 mRNA] (PMID 11343698)
- Rosmarinic Acid inhibits the reaction [the compound results in increased expression of NOS2 mRNA] (PMID 38103880)
- Rosmarinic Acid inhibits the reaction [the compound results in increased expression of NOS2 protein] (PMID 38103880)
- rutecarpine inhibits the reaction [the compound results in increased expression of NOS2 protein] (PMID 17109845)
- Rutin inhibits the reaction [the compound results in increased expression of NOS2 protein] (PMID 11500931, 12512693)
- Rutin inhibits the reaction [[the compound results in increased expression of NOS2 protein] which results in increased chemical synthesis of Nitric Oxide] (PMID 11500931)
- salvianolic acid A inhibits the reaction [the compound results in increased expression of NOS2 protein] (PMID 31654708)
- salvin inhibits the reaction [the compound results in increased expression of NOS2 protein] (PMID 21375325)
- sanggenone C inhibits the reaction [the compound results in increased expression of NOS2 protein] (PMID 21612567)
- sanggenon O inhibits the reaction [the compound results in increased expression of NOS2 protein] (PMID 21612567)
- SB 203580 inhibits the reaction [the compound results in increased expression of NOS2 mRNA] (PMID 14734799, 20712904, 22227475)
- SB 203580 inhibits the reaction [the compound results in increased expression of NOS2 protein] (PMID 11518563, 14734799, 22227475)
- SB 203580 inhibits the reaction [[the compound results in increased expression of NOS2 protein] which results in increased abundance of Nitric Oxide] (PMID 22227475)
- SB 203580 inhibits the reaction [[the compound results in increased expression of NOS2 protein] which results in increased chemical synthesis of Nitric Oxide] (PMID 11518563)
- scutellarein tetramethyl ether inhibits the reaction [the compound results in increased expression of NOS2 mRNA] (PMID 23535395)
- scutellarein tetramethyl ether inhibits the reaction [the compound results in increased expression of NOS2 protein] (PMID 23535395)
- Scutellaria baicalensis extract inhibits the reaction [the compound results in increased expression of NOS2 protein] (PMID 21299906)
- Selenium inhibits the reaction [the compound results in increased expression of NOS2 mRNA] (PMID 14734799)
- Selenium inhibits the reaction [the compound results in increased expression of NOS2 protein] (PMID 14734799)
- selenomethylselenocysteine inhibits the reaction [the compound results in increased expression of NOS2 mRNA] (PMID 21213327)
- selenomethylselenocysteine inhibits the reaction [the compound results in increased expression of NOS2 protein] (PMID 21213327)
- septilin inhibits the reaction [the compound results in increased expression of NOS2 mRNA] (PMID 20384571)
- shogaol inhibits the reaction [the compound results in increased expression of NOS2 mRNA] (PMID 18683823)
- shogaol inhibits the reaction [the compound results in increased expression of NOS2 protein] (PMID 18683823)
- Simvastatin inhibits the reaction [the compound results in increased expression of NOS2 protein] (PMID 21925249)
- Simvastatin promotes the reaction [[the compound co-treated with TNF] results in increased expression of NOS2 mRNA] (PMID 17729120)
- sinapinic acid inhibits the reaction [the compound results in increased expression of NOS2 mRNA] (PMID 18841975)
- sinapinic acid inhibits the reaction [the compound results in increased expression of NOS2 protein] (PMID 18841975)
- Sirolimus inhibits the reaction [Ethylene Chlorohydrin promotes the reaction [the compound results in increased expression of NOS2 mRNA]] (PMID 31499194)
- sodium arsenate inhibits the reaction [the compound results in increased activity of NOS2 protein] (PMID 18838692)
- sodium arsenite inhibits the reaction [the compound results in increased activity of NOS2 protein] (PMID 18838692)
- sodium arsenite inhibits the reaction [the compound results in increased expression of NOS2 mRNA] (PMID 30726814)
- sodium arsenite inhibits the reaction [the compound results in increased expression of NOS2 protein] (PMID 30726814)
- sodium pentaborate analog inhibits the reaction [the compound results in increased expression of NOS2 mRNA] (PMID 27206737)
- Sodium Selenite inhibits the reaction [the compound results in increased expression of NOS2 protein] (PMID 18279804)
- sophocarpine inhibits the reaction [the compound results in increased expression of NOS2 protein] (PMID 21978812)
- sophoricoside inhibits the reaction [the compound results in increased expression of NOS2 mRNA] (PMID 37741537)
- sophoricoside inhibits the reaction [the compound results in increased expression of NOS2 protein] (PMID 37741537)
- soyasaponin I inhibits the reaction [the compound results in increased activity of NOS2 protein] (PMID 21397503)
- soyasaponin I inhibits the reaction [the compound results in increased expression of NOS2 mRNA] (PMID 21397503)
- soyasaponin I inhibits the reaction [the compound results in increased expression of NOS2 protein] (PMID 20923188)
- soyasaponin I inhibits the reaction [the compound results in increased secretion of NOS2 protein] (PMID 21397503)
- spinasterol inhibits the reaction [the compound results in increased expression of NOS2 mRNA] (PMID 36671029)
- spinasterol inhibits the reaction [the compound results in increased expression of NOS2 protein] (PMID 36671029)
- STAT1 protein promotes the reaction [[the compound results in increased expression of NOS2 protein] which results in increased chemical synthesis of Nitric Oxide] (PMID 23106696)
- STAT3 protein inhibits the reaction [prim-O-glucosylcimifugin inhibits the reaction [the compound results in increased expression of NOS2 protein]] (PMID 28839360)
- Sterols inhibits the reaction [the compound results in increased expression of NOS2 mRNA] (PMID 33631283)
- stigmast-7-enol inhibits the reaction [the compound results in increased expression of NOS2 mRNA] (PMID 36671029)
- stigmast-7-enol inhibits the reaction [the compound results in increased expression of NOS2 protein] (PMID 36671029)
- Stigmasterol inhibits the reaction [the compound results in increased expression of NOS2 mRNA] (PMID 23535395)
- Stigmasterol inhibits the reaction [the compound results in increased expression of NOS2 protein] (PMID 23535395)
- Sulfasalazine inhibits the reaction [the compound results in increased expression of NOS2 mRNA] (PMID 20712904)
- Sulfasalazine inhibits the reaction [the compound results in increased expression of NOS2 protein] (PMID 16934226)
- sulforaphane inhibits the reaction [the compound results in increased activity of NOS2 protein] (PMID 18838692)
- Tacrolimus inhibits the reaction [the compound results in increased expression of NOS2 mRNA] (PMID 27246103)
- Tacrolimus inhibits the reaction [[the compound results in increased expression of NOS2 protein] which results in increased chemical synthesis of Nitric Oxide] (PMID 12144947)
- Tamoxifen inhibits the reaction [Estradiol inhibits the reaction [the compound results in increased expression of NOS2 protein]] (PMID 15256495)
- tanshinone analog inhibits the reaction [the compound results in increased expression of NOS2 protein] (PMID 29906494)
- tert-butylcatechol inhibits the reaction [the compound results in increased expression of NOS2 mRNA] (PMID 18499097)
- tert-butylcatechol inhibits the reaction [the compound results in increased expression of NOS2 protein] (PMID 18499097)
- Thioctic Acid inhibits the reaction [the compound results in increased expression of NOS2 protein] (PMID 15453632)
- Thiourea results in decreased susceptibility to [the compound results in increased expression of NOS2 protein] (PMID 20637185)
- timosaponin BIII inhibits the reaction [the compound results in increased expression of NOS2 protein] (PMID 30322157)
- timosaponin BIII inhibits the reaction [[the compound results in increased expression of NOS2 protein] which results in increased chemical synthesis of Nitric Oxide] (PMID 30322157)
- tin protoporphyrin IX inhibits the reaction [3-hydroxyflavone inhibits the reaction [the compound results in increased activity of NOS2 protein]] (PMID 14563492)
- tin protoporphyrin IX inhibits the reaction [baicalein inhibits the reaction [the compound results in increased activity of NOS2 protein]] (PMID 14563492)
- tin protoporphyrin IX inhibits the reaction [kaempferol inhibits the reaction [the compound results in increased activity of NOS2 protein]] (PMID 14563492)
- tin protoporphyrin IX inhibits the reaction [Quercetin inhibits the reaction [the compound results in increased activity of NOS2 protein]] (PMID 14563492)
- tizoxanide inhibits the reaction [the compound results in increased expression of NOS2 mRNA] (PMID 38663798)
- Tobacco Smoke Pollution promotes the reaction [Palmitates promotes the reaction [the compound results in increased expression of NOS2 mRNA]] (PMID 29864471)
- tocotrienol, delta inhibits the reaction [the compound results in increased expression of NOS2 mRNA] (PMID 22185406)
- torularhodin inhibits the reaction [the compound results in increased expression of NOS2 mRNA] (PMID 36771110)
- Tosylphenylalanyl Chloromethyl Ketone inhibits the reaction [the compound results in increased expression of NOS2 mRNA] (PMID 18449507)

Compound: Lipopolysaccharides (MeSH D008070)
